SYNE3
Type: protein
Organism: Homo sapiens
Identifier: Q6ZMZ3
Protein name: Nesprin-3

Curated causal relations that act on it:
- TP63 (Tumor protein 63) increases the expression of SYNE3 by transcriptional regulation.
  Evidence (PMID 28595999; Mus musculus, epidermal stem cell): Here we show that in the developing skin, epidermal progenitor cells of mice lacking p63 transcription factor display alterations in the nuclear shape accompanied by a marked decrease in expression of several nuclear envelope-associated components (Lamin B1, Lamin A/C, Sun1, Nesprin-3, Plectin) compared with controls. Furthermore, chromatin immunoprecipitation-quantitative PCR assay showed enrichment of p63 on Sun1, Syne3, and Plec promoters, suggesting them as p63 targets.